BPNT1
Organism: Homo sapiens
Identifier: O95861
Protein name: 3'(2'),5'-bisphosphate nucleotidase 1

Regulation collected from pathway and interaction resources:
Signalling regulators without a cited paper, each activates BPNT1: PAK1 [Wang]
FOXP3 (Forkhead box protein P3) regulates transcription of BPNT1 [HTRIdb; PMID 20554955]
hsa-miR-24-3p targets the mRNA of BPNT1 [miRTarBase; PMID 34652259]

Intercellular roles and location: intracellular